Reaction class: C1a-C1a:C1z+*-*+C1z:*-*; C1x-C2x:*-*:C1z+C2y-C2y+C2y; C1y-C2y:*-*:C1a+C2y+C2y-C1a+C2y+C2y; C1z-C2y:C1a-*:C1x+C2y+N2x-C2x+C1z+N2x; C2y-C1y:*-*:C1b+C1z+C2y-C1b+C1z+C2y; C2y-C1y:*-*:C1b+C2y+C2y-C1b+C1z+C2y; C2y-C1z:*-C1a:C1a+C1z+C2y-C1a+C2y+C1y
KEGG reaction class RC01980 (atom-type changes at the reaction centre, the different atoms and the matched atoms)

Substrate-product pairs
- Cobyrinate / Cobalt-precorrin 8

Reactions
- Cobalt-precorrin 8 <=> Cobyrinate (R05814)

Pathways
- Porphyrin metabolism (rn00860)
- Metabolic pathways (rn01100)
- Biosynthesis of cofactors (rn01240)

Orthologs
- precorrin-8X/cobalt-precorrin-8 methylmutase [EC:5.4.99.61 5.4.99.60] (K06042)
